A KEGG ortholog group

[Pathways]
- Biofilm formation - Vibrio cholerae (map05111)

Name of this ortholog: polysaccharide biosynthesis protein VpsQ
KEGG ortholog K20950
Symbol: vpsQ

[Cross-references]
- COG: COG5652

[References]
- Yildiz FH and Schoolnik GK. Vibrio cholerae O1 El Tor: identification of a gene cluster required for the rugose colony type, exopolysaccharide production, chlorine resistance, and biofilm formation. Proc Natl Acad Sci U S A 96:4028-33 (1999) doi:10.1073/pnas.96.7.4028
- Fong JC et al. Role of Vibrio polysaccharide (vps) genes in VPS production, biofilm formation and Vibrio cholerae pathogenesis. Microbiology 156:2757-69 (2010) doi:10.1099/mic.0.040196-0
